# SCHMID_COL_DN

Organism: Arabidopsis thaliana
Source: PlantGSEA

Repressed genes in the overlap between top 500 genes ranked by change between day 0 and 7 in Col (Table S4 PubmedID:14573523)

Genes (231):
UMAMIT32, AT1G28710, UMAMIT20, AT1G67865, AAP4, TRM14, SFP1, AO1, AT2G30540, TGA1, AT5G50120, ZIP6, AT3G25190, AT4G10500, PHT1;4, AT2G38870, AT2G29670, NRAMP6, AT3G62040, MYB29, BAT5, CCH, AT5G38320, ASP4, COR47,
CA2, COR413IM1, PIFI, MSRB5, MT1C, GDU4, UMAMIT28, MRH1, AT5G59330, IPMI1, AT4G20460, NIP6;1, AT3G43430, AT5G38710, AT3G60520, AT1G56300, AT2G30670, AT2G31790, AT5G01870, CAD6, AT2G34700, AGL19, bZIP42, AT3G45160, AT1G06830,
AT5G61660, AT1G29660, AT2G38600, AAP2, AT2G39850, AT1G67870, UPI, AT1G59740, CDEF1, HA3, GDU1, UMAMIT11, AT1G73600, LSU2, AT1G04040, AT5G43180, scpl31, BCA4, AT5MAT, GSTF11, AT1G20070, USPL1, WRKY9, NRT2.3, GA2OX6,
PRR9, AT1G47400, AT1G65500, DUR, DIN11, MYB28, EXPA1, LHT1, AT1G33440, AT1G24575, AT3G47510, OEP6, AT5G38780, NAS1, BGLU7, AT5G05790, NHL1, AT5G19875, AT3G05640, BCAT4, AAP6, FRD3, PIF4, SOT17, IPMI2,
AT1G35190, WRKY47, TGA4, AT2G23840, NRT1.9, AT2G18570, BGLU10, GolS1, MYB48, AT5G38930, AT4G00780, AT3G27200, AT1G03495, XCP2, AT3G26770, APK, PAP3, UF3GT, ZIP5, AT3G01350, AT3G11280, AT5G63180, CYP78A9, AT1G47485, SOT18,
SULTR2;1, CYP707A4, AT1G21140, AT5G62150, AT1G70810, AT5G05250, AT3G14560, UTR2, MYBL2, PMSR2, ASML2, MSS1, EP3, CA1, AAP5, CYP83A1, ACA1, AT1G13930, APR1, AT2G28780, AT3G10120, CB5-C, AT5G14940, AT1G49310, PCC1,
CGA1, ABCG1, AGT, PRB1, SIAR1, AT1G73630, ATBFRUCT1, AOS, AT5G05960, AT4G09890, HMT3, AT2G46690, JAL22, RAP2.7, NIA2, SBP2, WR3, PP2-A1, ALDH2B7, MYB108, COR15A, FMO GS-OX4, AT1G61660, AT1G49470, AT3G53100,
JAL34, FSD1, AT4G33550, GAD4, AT5G53320, LEA14, AT3G20370, AT4G00880, UMAMIT17, NAS4, AT5G20820, CAD3, AT4G34950, HBI1, GSTF12, AOC1, KTI1, TPPH, FMO GS-OX3, DOF2, RD28, AT1G19960, AT3G05730, UMAMIT29, AT4G18280,
PHO1, FMO GS-OX1, AKN2, UMAMIT12, AT5G44400, PYK10, AT1G06120, PP2-B15, MAM1, AT5G64110, ChiC, AT1G62290, IMD3, LYK2, AT2G33830, WRKY65, BGLU33, EXPA5, AT1G76800, AT5G22270, LTP2, AT3G26960, KAT3, AT4G30650, PR1,
MYB59, AT4G31330, CYP79F1, CT-BMY, NRAMP1, BGL2

Collection: Literature
